DHX37 (DEAH (Asp-Glu-Ala-His) box polypeptide 37)
Signalling relations curated in SPIKE. Organism: Homo sapiens.

Upstream: MYC activates (+) DHX37 by transcription regulation. MYC putative target genes [Zeller 2006, PMID 17093053]
Interacts with: DDX21 (IP) [PMID 17353931]; DDX56 (IP) [PMID 17353931]; PLXNA2 (Y2H) [PMID 17145710]